An enzyme

[Reaction]
CDP-4-dehydro-3,6-dideoxy-D-glucose + NAD(P)+ + H2O = CDP-4-dehydro-6-deoxy-D-glucose + NAD(P)H + H+

[Reactions in KEGG]
CDP-4-dehydro-3,6-dideoxy-D-glucose + NAD+ + H2O <=> CDP-4-dehydro-6-deoxy-D-glucose + NADH + H+ (R03391)
CDP-4-dehydro-3,6-dideoxy-D-glucose + NADP+ + H2O <=> CDP-4-dehydro-6-deoxy-D-glucose + NADPH + H+ (R03392)

[Substrates]
CDP-4-dehydro-3,6-dideoxy-D-glucose; NAD+; NADP+; H2O

[Products]
CDP-4-dehydro-6-deoxy-D-glucose; NADH; NADPH; H+

[Pathways]
O-Antigen nucleotide sugar biosynthesis (map00541)
Metabolic pathways (map01100)

Name of this enzyme: CDP-4-dehydro-6-deoxyglucose reductase
EC 1.17.1.1
Class: Oxidoreductases > Acting on CH or CH2 groups > With NAD+ or NADP+ as acceptor
Systematic name: CDP-4-dehydro-3,6-dideoxy-D-glucose:NAD(P)+ 3-oxidoreductase
Also called: CDP-4-keto-6-deoxyglucose reductase; cytidine diphospho-4-keto-6-deoxy-D-glucose reductase; cytidine diphosphate 4-keto-6-deoxy-D-glucose-3-dehydrogenase; CDP-4-keto-deoxy-glucose reductase; CDP-4-keto-6-deoxy-D-glucose-3-dehydrogenase system; NAD(P)H:CDP-4-keto-6-deoxy-D-glucose oxidoreductase

[Comment]
The enzyme consists of two proteins. One forms an enzyme-bound adduct of the CDP-4-dehydro-6-deoxyglucose with pyridoxamine phosphate, in which the 3-hydroxy group has been removed. The second catalyses the reduction of this adduct by NAD(P)H and release of the CDP-4-dehydro-3,6-dideoxy-D-glucose and pyridoxamine phosphate.

[Orthologs]
CDP-4-dehydro-6-deoxyglucose reductase, E3 (ascD, ddhD, K00523)
CDP-4-dehydro-6-deoxyglucose reductase, E1 (ascC, ddhC, K12452)

[History]
EC 1.17.1.1 created 1972, modified 2005

[References]
Pape H and Strominger JL. Enzymatic synthesis of cytidine diphosphate 3,6-dideoxyhexoses. V. Partial purification of the two protein components required for introduction of the 3-deoxy group. J Biol Chem 244:3598-604 (1969) PMID:4389672
Rubenstein PA and Strominger JL. Enzymatic synthesis of cytidine diphosphate 3,6-dideoxyhexoses. 8. Mechanistic roles of enzyme E-1 and pyridoxamine 5'-phosphate in the formation of cytidine diphosphate-4-keto-3,6-dideoxy-D-glucose from cytidine diphosphate-4-keto-6-deoxy-D-glucose. J Biol Chem 249:3776-81 (1974) PMID:4152100
Liu HW and Thorson JS. Pathways and mechanisms in the biogenesis of novel deoxysugars by bacteria. Annu Rev Microbiol 48:223-56 (1994) PMID:7826006
